MIBiG BGC0002928: resorculin A, resoculin B

Organism: Streptomyces sp. MST-91080 (NCBI taxon 1931)
Biosynthetic class: PKS, Type I
Locus: OQ473501.1, positions 1-64084. Evidence linking the locus to the compound: Correlation of genomic and metabolomic data [PMID 36876905]
Annotation: completeness complete, quality high, entry pending.

Compounds
- resorculin A: C24H32O5, 400.2200 Da; class Macrocyclic polyketide, Polycyclic polyketide; SMILES OC1=CC(C(O)C[C@@H]2C/C=C/C=C(C)/C[C@H](C)C[C@H](C)/C=C/C(O2)=O)=CC(O)=C1; bioactivity: antibacterial at 19.8 µg/mL; structure evidence: NMR [doi:10.1039/d2ob02332f]
- resoculin B: C24H32O4, 384.5200 Da; SMILES OC1=CC(CC[C@@H]2C/C=C/C=C(C)/C[C@H](C)C[C@H](C)/C=C/C(O2)=O)=CC(O)=C1; bioactivity: cytotoxic at 3.6 µg/mL; structure evidence: NMR [doi:10.1039/d2ob02332f]

Genes, in cluster order
- orf-4 (ctg1_599, WGC84421.1; 307 aa, + strand): Orf-4. predicted role: transport
- orf-3 (ctg1_600, WGC84422.1; 534 aa, + strand): Orf-3
- orf-2 (ctg1_601, WGC84423.1; 235 aa, - strand): Orf-2. predicted role: regulatory
- orf-1 (ctg1_602, WGC84424.1; 131 aa, + strand): Orf-1
- rsnR (ctg1_603, WGC84425.1; 930 aa, - strand): RsnR. predicted role: regulatory
- rsnI (ctg1_604, WGC84426.1; 486 aa, - strand): RsnI. predicted role: biosynthetic, additional; domains Aldedh
- rsnH (ctg1_605, WGC84427.1; 555 aa, - strand): RsnH. predicted role: biosynthetic, additional; domains TPP_enzyme_N, TPP_enzyme_C
- rsnG (ctg1_606, WGC84428.1; 452 aa, - strand): RsnG. predicted role: biosynthetic, additional; domain order ECH
- rsnF (ctg1_607, WGC84429.1; 267 aa, - strand): RsnF. predicted role: biosynthetic, additional; domain order ECH
- rsnE (ctg1_608, WGC84430.1; 361 aa, - strand): RsnE. predicted role: biosynthetic; domains Chal_sti_synt_N, Chal_sti_synt_C
- rsnA (ctg1_609, WGC84431.1; 4709 aa, + strand): RsnA. predicted role: biosynthetic; domain order CAL_domain - PKS_KR - PKS_PP - PKS_KS(Modular-KS) - PKS_AT - PKS_DH - PKS_ER - PKS_KR - PKS_PP - PKS_KS(Modular-KS) - PKS_AT - PKS_KR - ACP
- rsnB (ctg1_610, WGC84432.1; 3582 aa, + strand): RsnB. predicted role: biosynthetic; domain order PKS_KS(Modular-KS) - PKS_AT - PKS_DH - PKS_KR - ACP - PKS_KS(Modular-KS) - PKS_AT - PKS_DH - PKS_KR - ACP - PKS_Docking_Cterm
- rsnC (ctg1_611, WGC84433.1; 2194 aa, + strand): RsnC. predicted role: biosynthetic; domain order PKS_KS(Modular-KS) - PKS_AT - PKS_DH - PKS_ER - PKS_KR - ACP - PKS_Docking_Cterm
- rsnD (ctg1_612, WGC84434.1; 4205 aa, + strand): RsnD. predicted role: biosynthetic; domain order PKS_Docking_Nterm - PKS_KS(Modular-KS) - PKS_AT - PKS_DH - PKS_ER - PKS_KR - PKS_PP - PKS_KS(Modular-KS) - PKS_AT - PKS_DH - PKS_KR - PKS_PP - Thioesterase
- orf_1 (ctg1_613, WGC84435.1; 287 aa, - strand): Orf+1
- orf_2 (ctg1_614, WGC84436.1; 452 aa, + strand): Orf+2
- orf_3 (ctg1_615, WGC84437.1; 291 aa, + strand): Orf+3
- orf_4 (ctg1_616, WGC84438.1; 519 aa, + strand): Orf+4. predicted role: biosynthetic, additional; domains PF00561
- orf_5 (ctg1_617, WGC84439.1; 1 aa, + strand): Orf+5

Enzyme order: rsnE+rsnF -> rsnG => 3,5-dihydroxyphenylglyoxylate (OC(=O)C(=O)c1cc(O)cc(O)c1), related to DPG biosynthesis (makes a precursor) [PMID 36876905]

References: PMID 36876905, doi:10.1039/d2ob02332f